Characterization of Accessible Chromatin Regions in Cattle Rumen Epithelial Tissue during Weaning
Characterization of Accessible Chromatin Regions in Cattle Rumen Epithelial Tissue during Weaning. Clarissa Boschiero, et al. Genes (Basel). 2022 Mar;13(3):535. PMC8949786, F5

TGFβ signaling pathway network. Genes included are from the IPA canonical pathway, and all of them are in differentially accessible regions (DARs) in weaning. Red edges represent significant co-expressed genes (>0.8) using RNA-seq data. The TGFβ2 was selected as the hub gene for the network.

Automatic matches of the figure's words to Homo sapiens gene names (unchecked): SMAD1, BCL2, RALA, SMAD3, SMAD6, TGFBR2, SMAD2, SMAD7, PMEPA1, TGFB2, INHBA, INHBB, FOS, MAP3K7, MAPK12, MAP2K2, KRAS, RRAS2, MAPK1, ZNF423, HNF4A, INHA
